Schneider2006_CardiacContractionModel (BioModels MODEL7907879432)

Publication: PMID 16860336

This a model from the article:
Mechanism of the Frank-Starling law--a simulation study with a novel cardiac muscle contraction model that includes titin and troponin I.
Schneider NS, Shimayoshi T, Amano A, Matsuda T. J Mol Cell Cardiol. 2006;41(3):522-36. 16860336 ,
Abstract:
A stretch-induced increase of active tension is one of the most important properties of the heart, known as the Frank-Starling law. Although a variation of myofilament Ca(2+) sensitivity with sarcomere length (SL) change was found to be involved, the underlying molecular mechanisms are not fully clarified. Some recent experimental studies indicate that a reduction of the lattice spacing between thin and thick filaments, through the increase of passive tension caused by the sarcomeric protein titin with an increase in SL within the physiological range, promotes formation of force-generating crossbridges (Xbs). However, the mechanism by which the Xb concentration determines the degree of cooperativity for a given SL has so far evaded experimental elucidation. In this simulation study, a novel, rather simple molecular-based cardiac contraction model, appropriate for integration into a ventricular cell model, was designed, being the first model to introduce experimental data on titin-based radial tension to account for the SL-dependent modulation of the interfilament lattice spacing and to include a conformational change of troponin I (TnI). Simulation results for the isometric twitch contraction time course, the length-tension and the force-[Ca(2+)] relationships are comparable to experimental data. A complete potential Frank-Starling mechanism was analyzed by this simulation study. The SL-dependent modulation of the myosin binding rate through titin's passive tension determines the Xb concentration which then alters the degree of positive cooperativity affecting the rate of the TnI conformation change and causing the Hill coefficient to be SL-dependent.
This model was taken from the CellML repository and automatically converted to SBML.
The original model was: schneider, shimayoshi, amano, matsuda. (2006) - version01
The original CellML model was created by:
Nunns, Geoffrey, Rogan
The University of Auckland
Auckland Bioengineering Institute


Rules and equations
- d(RUTCa_off)/dt = Q_CaB - Q_TCaA
- d(RUTCa_on)/dt = Q_TCaA - Q_TMA
- d(RUTM_on)/dt = Q_TMA - Q_MB + Q_ADPR
- d(RUAMADPPi)/dt = Q_MB - Q_Fgen
- d(RUA_MADPPi)/dt = Q_Fgen - Q_PiR
- d(RUA_MADP)/dt = Q_PiR - Q_ADPR
- d(Ca)/dt = -Q_CaB
- F_b = A_iso * (RUA_MADPPi + RUA_MADP)
- Q_CaB = k_on * RUNA * Ca - k_off * RUTCa_off
- Q_TCaA = k_onI * RUTCa_off - k_offI * RUTCa_on
- k_offI = k_offi * (1 + k_OFF * RUA / RU_total)^2 * (1 + k_xboff * (RUA_MADPPi + RUA_MADP) / RU_total)^4.4
- Q_TMA = k_tmon * RUTCa_on - k_tmoff * RUTM_on
- k_tmon = k_tmonc * RUTCa_on / RU_total * (1 + k_tmRU * RUTM_on / RU_total)^2 * (1 + k_tmxb * (RUA_MADPPi + RUA_MADP) / RU_total)^2
- Q_MB = k_12 * KTitin * MADPPi * RUTM_on_eff - k_minus12 * RUAMADPPi
- f_titinNormal = k_Titin_KTitin * 9.9663 / (1 + exp((L_KTitin / L_0_KTitin + 1.0639) / 0.0696))
- f_titinDamaged = k_Titin_KTitin * ((-31) * L_KTitin / L_0_KTitin + 40)
- KTitin = {f_titinNormal if L_KTitin <= 1.1; otherwise f_titinDamaged}
- Q_Fgen = k_3 * RUAMADPPi - k_minus3 * RUA_MADPPi
- k_3 = k_3c * (1 + k_3f * (RUTCa_on_eff + RUTM_on_eff + RUAMADPPi) / RU_total)^2 * (1 + k_3xb * (RUA_MADPPi + RUA_MADP) / RU_total)^2
- Q_PiR = k_4 * RUA_MADPPi - k_minus4 * RUA_MADP
- Q_ADPR = k_5 * RUA_MADP
- RUNA = RU_total - (RUTCa_off + RUTCa_on + RUTM_on + RUAMADPPi + RUA_MADPPi + RUA_MADP)
- RUA = RUTCa_on + RUTM_on + RUAMADPPi + RUA_MADPPi + RUA_MADP
- RUTM_on_eff = alpha * RUTM_on
- RUTCa_on_eff = alpha * RUTCa_on
- alpha = {1.5 * L_alpha / L_0_alpha - 0.5 if L_alpha < 1; 1 if 1 <= L_alpha and L_alpha < 1.1; otherwise (-1.6) * L_alpha / L_0_alpha + 2.76}
- L_length = L_0_length

Parameters
A_iso = 9000 mN per mm2 per mM; k_off = 0.2 per msec; k_on = 17.3 per mM per msec; k_onI = 0.2 per msec; k_offi = 0.075 per msec; k_OFF = -0.32; k_xboff = -1.37; k_tmoff = 0.067 per msec; k_tmonc = 0.014 per msec; k_tmRU = 10; k_tmxb = -1.86; k_12 = 2 per mM per msec
k_minus12 = 0.6 per msec; k_Titin_parameters (k_Titin) = 0.2; k_3c = 0.025 per msec; k_3f = 50; k_3xb = -1.23; k_minus3 = 0.008 per msec; k_4 = 0.077 per msec; k_minus4 = 0.001 per msec; k_5 = 0.03723 per msec; k_Titin_KTitin (k_Titin); L_KTitin (L) mmeter; L_0_KTitin (L_0) mmeter
RUTCa_off = 0 mM; RUTCa_on = 0 mM; RUTM_on = 0 mM; RUAMADPPi = 0 mM; RUA_MADPPi = 0 mM; RUA_MADP = 0 mM; Ca = 0.01 mM; RU_total = 0.0726 mM; MADPPi = 0.1375 mM; L_alpha (L) mmeter; L_0_alpha (L_0) mmeter; L_0_length (L_0) = 0.001 mmeter